C1a-C1x:*-C1z:C1z-C1z; C1x-C1z:*+*-C1a+C1a:C1y+C1y-C1y+C1y; C1y-C1z:*-C1a:C1x+C1z+C2y-C1x+C1z+C1y; C2y-C1y:*-*:C1x+C1y+C2y-C1x+C1z+C1z; C2y-C1z:*-C1x:C1x+C1z+C2y-C1x+C1z+C1y
KEGG reaction class RC01891 (atom-type changes at the reaction centre, the different atoms and the matched atoms)

Substrate-product pairs:
- Cycloartenol / Zymosterol

Reactions:
- Cycloartenol <=> Zymosterol (R03765)
